Elongation factor Tu 2 (tufB, UniProt P0CE48)

Organism: Escherichia coli K-12

Reactions it takes part in
Elongation factor Tu 2 => Elongation factor Tu 2

Function
This protein promotes the GTP-dependent binding of aminoacyl-tRNA to the A-site of ribosomes during protein biosynthesis. May play an important regulatory role in cell growth and in the bacterial response to nutrient deprivation.